Tumor Necrosis FactorA Augments Matrix Metalloproteinase-9 Production in Skeletal Muscle Cells through the Activation of Transforming Growth Factor-Beta-activated Kinase 1 (TAK1)-dependent Signaling Pathway
Tumor Necrosis Factor-α Augments Matrix Metalloproteinase-9 Production in Skeletal Muscle Cells through the Activation of Transforming Growth Factor-β-activated Kinase 1 (TAK1)-dependent Signaling Pathway. Apurva K. Srivastava, et al. J Biol Chem. ;282(48):35113-35124. PMC4154379, F9

Binding of TNF-α to its receptor causes the recruitment of TRADD, FADD, and TRAF-2 proteins and activates TAK1. Activation of TAK1 leads to the activation of downstream kinases, including ERK1/2, p38, and IKK, which in turn leads to the activation of AP-1 or NF-κB transcription factors. TNF-α also activates Akt kinase, which leads to the activation of NF-κB transcription factor possibly through the activation of IKK. Activation and nuclear translocation of AP-1 and NF-κB results in the increased expression of the Mmp-9 gene resulting in production of the MMP-9 protein in extracellular environment.

Possible Homo sapiens genes, matched automatically to the figure's text: TNF, TRADD, TRAF2, FADD
